An enzyme

## Reaction
This is a subfamily of enzymes that cleave C-terminal and/or side chain amino acids from tubulins. The dual-specificity enzymes can cleave both alpha- and gamma-linked L-glutamate from tubulins, removing the posttranslationally added polyglutamyl side chains from the C-terminal regions. In addition, the enzyme removes two glutamate residues from the C-terminus of beta-tubulin and detyrosinated alpha-tubulin (from which the C-terminal L-tyrosine has been removed by EC 3.4.17.17, tubulinyl-Tyr carboxypeptidase). The latter is cleaved to delta2-tubulin and further to delta3-tubulin.

The enzyme described above: tubulin-glutamate carboxypeptidase
EC 3.4.17.24
Class: Hydrolases > Acting on peptide bonds (peptidases) > Metallocarboxypeptidases
Also called: cytosolic carboxypeptidase 5; CCP5; Agtpbp1 (gene name); AGBL5 (gene name)

## Orthologs
cytosolic carboxypeptidase protein 5 (AGBL5, CCP5, K23438): human AGBL5
cytosolic carboxypeptidase protein 1 (AGTPBP1, CCP1, K23435): human AGTPBP1
cytosolic carboxypeptidase protein 6 (AGBL4, CCP6, K23439): human AGBL4
cytosolic carboxypeptidase protein 4 (AGBL1, CCP4, K23436): human AGBL1

## History
EC 3.4.17.24 created 2020

## References
Rogowski K et al. A family of protein-deglutamylating enzymes associated with neurodegeneration. Cell 143:564-78 (2010) PMID:21074048
Kimura Y et al. Identification of tubulin deglutamylase among Caenorhabditis elegans and mammalian cytosolic carboxypeptidases (CCPs). J Biol Chem 285:22936-41 (2010) PMID:20519502
Pathak N et al. Cytoplasmic carboxypeptidase 5 regulates tubulin glutamylation and zebrafish cilia formation and function. Mol Biol Cell 25:1836-44 (2014) PMID:24743595
